L-proline biosynthesis in Streptococcus pyogenes serotype M12 (strain MGAS9429)

Class: Amino-acid biosynthesis

Sub-pathway: L-glutamate 5-semialdehyde from L-glutamate
Step 1 of 2: Glutamate 5-kinase, gene proB (MGAS9429_Spy1369), UniProt Q1JKL3, EC 2.7.2.11
  L-glutamate + ATP = L-glutamyl 5-phosphate + ADP [RHEA:14877]
  Location: Cytoplasm
  Evidence for the pathway: by sequence model
Step 2 of 2: Gamma-glutamyl phosphate reductase, gene proA (MGAS9429_Spy1368), UniProt Q1JKL4, EC 1.2.1.41
  L-glutamate 5-semialdehyde + phosphate + NADP(+) = L-glutamyl 5-phosphate + NADPH + H(+) [RHEA:19541]
  Location: Cytoplasm
  Function: Catalyzes the NADPH-dependent reduction of L-glutamate 5-phosphate into L-glutamate 5-semialdehyde and phosphate. The product spontaneously undergoes cyclization to form 1-pyrroline-5-carboxylate.
  Evidence for the pathway: by sequence model
